Pathway: L-leucine biosynthesis
Organism: Actinobacillus pleuropneumoniae serotype 7 (strain AP76)

Class: Amino-acid biosynthesis

Sub-pathway: L-leucine from 3-methyl-2-oxobutanoate
Step 2 of 4: 3-isopropylmalate dehydratase large subunit, gene leuC (APP7_0141), UniProt B3GZY1, EC 4.2.1.33
  (2R,3S)-3-isopropylmalate = (2S)-2-isopropylmalate [RHEA:32287]
  Cofactors: [4Fe-4S] cluster
  Function: Catalyzes the isomerization between 2-isopropylmalate and 3-isopropylmalate, via the formation of 2-isopropylmaleate.
  Evidence for the pathway: by sequence model
Step 2 of 4: 3-isopropylmalate dehydratase small subunit, gene leuD (APP7_0140), UniProt B3GZY0, EC 4.2.1.33
  (2R,3S)-3-isopropylmalate = (2S)-2-isopropylmalate [RHEA:32287]
  Function: Catalyzes the isomerization between 2-isopropylmalate and 3-isopropylmalate, via the formation of 2-isopropylmaleate.
  Evidence for the pathway: by sequence model
